5-hexynoate biosynthesis

3 reactions in ModelSEED biochemistry, ordered through shared intermediates.

1. unnamed reaction (rxn45640): ATP + Hexanoate + ACP <=> PPi + AMP + H+ + Hexanoyl-ACP
2. unnamed reaction (rxn44341): O2 + 2 H+ + Hexanoyl-ACP + 2 Reduced-ferredoxins <=> 2 H2O + 2 Oxidized-ferredoxins + 5-hexenoyl-ACPs
3. unnamed reaction (rxn42063): O2 + 2 H+ + 2 Reduced-ferredoxins + 5-hexenoyl-ACPs <=> 2 H2O + 2 Oxidized-ferredoxins + 5-hexynoyl-ACPs. EC 1.14.19.40

Classes: Fatty Acid Containing acetylenic bond Biosynthesis; Unsaturated Fatty Acid Biosynthesis; Fatty Acid Biosynthesis; Fatty Acid and Lipid Biosynthesis